MNXR115833: 2,4-dienoyl-CoA reductase (NADPH)

Reaction: (2E)-decenoyl-CoA + NADP(+) = (2E,4Z)-decadienoyl-CoA + H(+) + NADPH
Mass and charge balanced.
EC numbers: 1.3.1.34 (2,4-dienoyl-CoA reductase [(2E)-enoyl-CoA-producing])

The same reaction in each source database:
- MetaCyc DIENOYLCOAREDUCT-RXN: (2E)-dec-2-enoyl-CoA + NADP+ <= (2E,4Z)-deca-2,4-dienoyl-CoA + NADPH + H+
- Rhea 53708: (2E)-decenoyl-CoA + NADP(+) = (2E,4Z)-decadienoyl-CoA + NADPH + H(+)
- ModelSEED rxn19478 (2,4-dienoyl-CoA reductase (NADPH); 4-enoyl-CoA reductase (NADPH); DIENOYLCOAREDUCT-RXN.c): NADP + (2E)-Decenoyl-CoA = NADPH + H+ + trans-delta2, cis-delta4-decadienoyl-CoA
- ModelSEED rxn27790 (2,4-dienoyl-CoA reductase (NADPH); 4-enoyl-CoA reductase (NADPH); DIENOYLCOAREDUCT-RXN.x): NADP + (2E)-Decenoyl-CoA = NADPH + H+ + trans-delta2, cis-delta4-decadienoyl-CoA
